PHD finger protein 6
KEGG ortholog K23310
Symbol: PHF6

Pathways:
ATP-dependent chromatin remodeling (map03082)

Diseases:
Borjeson-Forssman-Lehmann syndrome (H01915)

Functional classification:
KEGG Orthology (KO) > Brite Hierarchies > Protein families: genetic information processing > Transcription factors
KEGG Orthology (KO) > Brite Hierarchies > Protein families: genetic information processing > Ribosome biogenesis
KEGG Orthology (KO) > Brite Hierarchies > Protein families: genetic information processing > Chromosome and associated proteins
Transcription factors > Eukaryotic type > Zinc finger > Other zinc fingers
Ribosome biogenesis > Eukaryotic type > Other ribosome biogenesis factors
Chromosome and associated proteins > Eukaryotic type > Chromatin remodeling factors > NuRD complex

Genes in model organisms:
Homo sapiens (human): PHF6
Mus musculus (house mouse): Phf6
Rattus norvegicus (rat): Phf6
Danio rerio (zebrafish): phf6

Cross-references:
GO: 0042826

References:
Lower KM et al. Mutations in PHF6 are associated with Borjeson-Forssman-Lehmann syndrome. Nat Genet 32:661-5 (2002) doi:10.1038/ng1040
